Tdg (MGI:MGI:108247)
GO-CAM causal activity model. Organism: Mus musculus.

Annotated activities:
- Tdg has SUMO binding [physical interaction: PMID 15569683]
- Tdg acts causally upstream of or within negative regulation of chromatin binding [direct assay: PMID 18945672]
- Tdg acts causally upstream of or within negative regulation of transcription by RNA polymerase II [genetic interaction: PMID 18945672]
- Tdg acts causally upstream of or within negative regulation of protein binding [direct assay: PMID 18945672]
- Tdg has protein binding [physical interaction: PMID 18945672]
- Tdg has protein kinase C binding; input Prkca [physical interaction: PMID 19966277]
- Tdg has transcription coregulator activity [genetic interaction: PMID 18945672]
Other statements:
- Tdg (located in PML body) [direct assay: PMID 15569683]
- Tdg (located in nucleus) [direct assay: PMID 19966277]